A KEGG ortholog group

Functional classification:
KEGG Orthology (KO) > Brite Hierarchies > Protein families: genetic information processing > Spliceosome
KEGG Orthology (KO) > Brite Hierarchies > Protein families: genetic information processing > Chaperones and folding catalysts
Enzymes > 5. Isomerases > 5.2  cis-trans-Isomerases > 5.2.1  cis-trans Isomerases (only sub-subclass identified to date) > 5.2.1.8  peptidylprolyl isomerase
Spliceosome > Complex C > Other components > PPlases
Chaperones and folding catalysts > Protein folding catalysts > Peptidyl prolyl isomerase > Cyclophilin

The ortholog described above: peptidyl-prolyl cis-trans isomerase-like 4
KEGG ortholog K12735
Symbol: PPIL4
EC: 5.2.1.8

Genes in model organisms:
Homo sapiens (human): PPIL4
Mus musculus (house mouse): Ppil4
Drosophila melanogaster (fruit fly): CG5808
Caenorhabditis elegans (nematode): sig-7
Arabidopsis thaliana (thale cress): CYP59
Rattus norvegicus (rat): Ppil4
Danio rerio (zebrafish): ppil4
Schizosaccharomyces pombe (fission yeast): rct1
Oryza sativa japonica (Japanese rice): 107275963, 4341804

Cross-references:
GO: 0003755

References:
Davis TL et al. Structural and biochemical characterization of the human cyclophilin family of peptidyl-prolyl isomerases. PLoS Biol 8:e1000439 (2010) doi:10.1371/journal.pbio.1000439
Zeng L et al. Molecular cloning, structure and expression of a novel nuclear RNA-binding cyclophilin-like gene (PPIL4) from human fetal brain. Cytogenet Cell Genet 95:43-7 (2001) doi:10.1159/000057015
Gullerova M et al. AtCyp59 is a multidomain cyclophilin from Arabidopsis thaliana that interacts with SR proteins and the C-terminal domain of the RNA polymerase II. RNA 12:631-43 (2006) doi:10.1261/rna.2226106
